MNXR171149: reaction in the MetaNetX namespace

Reaction: 2 monodehydro-L-ascorbate radical (MNXM1106976) + N-(9Z-octadecenoyl)-(2S)-hydroxyglycine (MNXM746803) + H2O (WATER) = N-(9Z-octadecenoyl)glycine (MNXM65473) + 2 L-ascorbate (MNXM727871) + O2 (MNXM735438)
Mass and charge balanced.
Compounds:
- monodehydro-L-ascorbate radical (MNXM1106976; chebi:59513), C6H6O6, charge -1, SMILES [O]C1=C([O-])C(=O)O[C@@H]1[C@@H](O)CO
- N-(9Z-octadecenoyl)-(2S)-hydroxyglycine (MNXM746803; chebi:142696), C20H36NO4, charge -1, SMILES CCCCCCCC/C=C\CCCCCCCC(=O)N[C@@H](O)C(=O)[O-]
- H2O (WATER; mnx:WATER), H2O, charge 0, SMILES [H]O[H]
- N-(9Z-octadecenoyl)glycine (MNXM65473; chebi:133992), C20H36NO3, charge -1, SMILES CCCCCCCC/C=C\CCCCCCCC(=O)NCC(=O)[O-]
- L-ascorbate (MNXM727871; chebi:38290), C6H7O6, charge -1, SMILES O=C1O[C@H]([C@@H](O)CO)C([O-])=C1O
- O2 (MNXM735438; chebi:15379), O2, charge 0, SMILES O=O

The same reaction in each source database:
- Rhea 58600: N-(9Z-octadecenoyl)glycine + 2 L-ascorbate + O2 = N-(9Z-octadecenoyl)-(2S)-hydroxyglycine + 2 monodehydro-L-ascorbate radical + H2O
